EC 1.4.3.14: L-lysine oxidase (BRENDA) (part 2 of 2)
Reaction: L-lysine + O2 + H2O = 6-Amino-2-oxohexanoate + NH3 + H2O2

Thermal stability:
- heat labile; Trichoderma viride [Kusakabe 1980, Kusakabe 1979a, Kusakabe 1979b]
- stable at relatively high temperatures; Trichoderma viride [Weber 1994]
- 30 °C (30 min, 0.1 M potassium phosphate buffer, reaction rate is between 85% at pH 3.0 and 90% at pH 11.0); Trichoderma viride [Weber 1994]
- 45 °C (stable for 30 min in the pH range from pH 5.0 or pH 7.0 to pH 10.0); Trichoderma viride [Kusakabe 1980, Kusakabe 1979b]
- 50 °C (the enzyme is stable at temperatures up to 50°C); Trichoderma cf. aureoviride [Arinbasarova 2012a]
- 50 °C (up to, 90 min, pH 7.0); Trichoderma pseudokoningii [Hu 1994]
- 55 °C (0.1 M potassium phosphate buffer, pH 7.4, 30 min, 100% of original activity); Trichoderma viride [Kusakabe 1980]
- 60 °C (0.1 M potassium phosphate buffer, pH 7.4, 30 min, 92% of original activity); Trichoderma viride [Kusakabe 1980]
- 60 °C (the enzyme retains more than 90% of the original activity after incubation at 60°C for 30 min in 0.1 M potassium phosphate buffer); Trichoderma viride [Kondo 2020]
- 65 °C (0.1 M potassium phosphate buffer, pH 7.4, 30 min, 42% of original activity); Trichoderma viride [Kusakabe 1980]
- 70 °C (0.1 M potassium phosphate buffer, pH 7.4, 30 min, 4% of original activity); Trichoderma viride [Kusakabe 1980]
- 70 °C (total loss of activity if preincubated at 70°C); Trichoderma viride [Weber 1994]
- 75 °C (30 min, complete loss of activity); Trichoderma viride [Kusakabe 1979b]

Storage:
- -20°C, 0.05 M potassium phosphate buffer of Tris-HCl buffer pH 8.0, at least 14 months stable without any loss of activity; Trichoderma viride [Weber 1994]
- -20°C, 0.1 M potassium phosphate buffer, pH 7.4, at least 3 months, with little loss of activity; Trichoderma viride [Kusakabe 1980]
- -4°C, practically no loss of activity over several months; Trichoderma viride, Trichoderma harzianum, Trichoderma longibrachiatum, Trichoderma aureoviride [Smirnova 1989]
- 4-37°C, 0.05 M potassium phosphate buffer of Tris-HCl buffer pH 8.0, stable for 4-5 days; Trichoderma viride [Weber 1994]
- 4°C, activity preserved; Trichoderma viride, Trichoderma harzianum, Trichoderma longibrachiatum, Trichoderma aureoviride [Smirnova 1989]

Organic solvents:
- Acetone (60%, complete inactivation after 60 min); Trichoderma viride [Weber 1994]
- Ethanol (70%, immediately inactivated); Trichoderma viride [Weber 1994]

Crystal structure:
- hanging drop vapor diffusion method, using 0.1M HEPES-NaOH (pH 7.6), 2% (w/v) PEG-400 and 1.8 M ammonium sulfate; Trichoderma viride [Amano 2015]
- sitting-drop vapor-diffusion method at 20°C. The structure of the enzyme in complex with L-lysine at 1.7 A resolution is determined; Trichoderma viride [Kondo 2020]
- sitting-drop vapor-diffusion method, structure determination of L-lysine oxidase precursor prLysOX and its complex with L-lysine. The crystals belong to the space group C2221 with unit cell dimensions of a: 95.2, b: 130.9, and c: 94.1 A. The prLysOX-Lys crystals are prepared by the soaking method; Trichoderma viride [Kitagawa 2021]

Cloning:
- expressed in Streptomyces lividans strain TK24; Trichoderma viride [Amano 2015]
- sequence comparisons, the enzyme shows 100% sequence identitiy with gene alpP of Pseudoalteromonas tunicata D2 encoding an autolytic and antibacterial protein; Rheinheimera sp. [Chen 2010]
- the enzyme (LysOX) is expressed in Streptomyces lividans TK24 and in Escherichia coli. The D212A, D315A, and D212A/D315A mutant variants are expressed in Escherichia coli; Trichoderma viride [Kondo 2020]
- the L-lysine oxidase precursor prLysOX is overexpressed in Escherichia coli SoluBL21; Trichoderma viride [Kitagawa 2021]

Purification:
- acetone precipitation, ion-exchange; Trichoderma viride [Weber 1994]
- ammonium sulfate precipitation; Trichoderma viride [Kusakabe 1983]
- ammonium sulfate precipitation, ion-exchange; Trichoderma viride [Kusakabe 1979b]
- ammonium sulfate precipitation, ion-exchange, gel-filtration; Trichoderma viride [Kusakabe 1980]
- DEAE-Toyopearl 650M column chromatography; Trichoderma viride [Amano 2015]
- L-lysine oxidase precursor prLysOX; Trichoderma viride [Kitagawa 2021]
- lectin affinity column chromatography, anion-exchange HPLC, and hydroxyapatite column chromatography; Trichoderma viride, Sebastes schlegelii [Endo 2008]
- octyl Sepharose column chromatography, DEAE ToyoPearl column chromatography, and gel filtration; Trichoderma cf. aureoviride [Arinbasarova 2012a]
- rapid loss of activity during isolation and purification; Trichoderma viride, Trichoderma harzianum, Trichoderma longibrachiatum, Trichoderma aureoviride [Smirnova 1989]

Application:
- analysis L-lysine-alpha-oxidase is immobilised by co-crosslinking onto the surface of a Pt electrode. The resulting amperometric biosensor is able to analyse L-lysine. The immobilised enzymes and amperometric biosensor can be used for substrate analysis and as a convenient tool for enzyme kinetic studies; Trichoderma viride [Guerrieri 2020]
- medicine; Trichoderma viride [Kusakabe 1979a, Kusakabe 1979b]
- medicine (antitumor activity); Trichoderma viride, Trichoderma harzianum, Trichoderma longibrachiatum, Trichoderma aureoviride [Smirnova 1989, Kusakabe 1983, Kusakabe 1980, Treshalina 2000, Smirnova 2000]
- medicine (suppresses efficiently genital herpes simplex virus type II (HSV-2) infection in guinea pig, showing the best results after combined treatment with enzyme gel and intramuscular injection on day 5 postinfection); Trichoderma harzianum [Smirnova 2000]
- medicine (the enzyme is an anticancer agent for the treatment of solid tumors in vivo); Trichoderma aureoviride [Pokrovsky 2013]
- medicine (the enzyme may be used to reduce levels of L-Lys and polyamines in the brain. The enzyme enetrates into the brain and is retained there for up to 48 h after intravenous injection. The most significant impact of the enzyme is towards amino acids, which are directly exposed to its action (L-Lys, L-Orn, L-Arg). In addition, the enzyme significantly affects the redistribution of amino acids directly associated with the tricarboxylic acid cycle (L-Asp and l-Glu). The depletion of L-Orn, the precursor of polyamines, leads to a significant and long-term decrease in the concentration of polyamines, which are responsible for regulation of many processes including cell proliferation); Trichoderma aureoviride [Lukasheva 2020]
- medicine (the enzyme severely inhibits growth of cancer cells but shows relatively low cytotoxicity fo normal cells); Trichoderma viride [Amano 2015]
- nutrition (the optical enzyme sensor system with immobilized LyOx membrane can be used for rapid determination of L-Lys in a real food sample); Trichoderma viride, Sebastes schlegelii [Endo 2008]
- pharmacology (promising enzyme for further investigation as a potential anticancer agent. Antitumor effect against murine tumors and human cancer xenografts); Trichoderma aureoviride [Pokrovsky 2021]

Names used:
- L-LOX/MOG; Pseudomonas sp. AIU 813 [Trisrivirat 2020]
- L-lysine alpha-oxidase; Trichoderma viride, Trichoderma aureoviride [Guerrieri 2007, Pokrovsky 2013, Krupyanko 2017, Lukasheva 2014, Amano 2015]
- L-lysine oxidase/monooxygenase; Pseudomonas sp. AIU 813 [Trisrivirat 2020]
- L-lysine-a-oxidase; Trichoderma harzianum [Smirnova 2000]
- L-lysine-alpha-oxidase; Trichoderma cf. aureoviride, Trichoderma harzianum, Trichoderma viride [Arinbasarova 2012a, Arinbasarova 2012b, Shneider 2016, Guerrieri 2020, Senyagin 2020]
- L6150 (commercial preparation); Trichoderma viride [Endo 2008]
- LyOx; Trichoderma viride, Sebastes schlegelii [Endo 2008]
- LysOx; Trichoderma aureoviride, Trichoderma viride [Krupyanko 2017, Amano 2015, Kitagawa 2021, Kondo 2020]

Organism:
- i.e.; Trichoderma viride [Guerrieri 2020]

References:
[Smirnova 1989] Smirnova, I.P.; Berezov, T.T. Substrate specificity of L-amino acid oxidases of certain strains of the genus Trichoderma (1989), Mikrobiologiya, 58, 49-53.
[Kusakabe 1983] Kusakabe, H.; Midorikawa, Y.; Kuninaka, A.; Yoshino, H. Distribution of extracellular oxygen related enzymes in molds (1983), Agric. Biol. Chem., 47, 1385-1387.
[Kusakabe 1980] Kusakabe, H.; Kodama, K.; Kuninaka, A.; Yoshino, H.; Misono, H.; Soda, K. A new antitumor enzyme, L-lysine alpha-oxidase from Trichoderma viride. Purification and enzymological properties (1980), J. Biol. Chem., 255, 976-981.
[Kusakabe 1979a] Kusakabe, H.; Kodama, K.; Kuninaka, A.; Yoshino, H.; Soda, K. Extracellular production of L-lysine alpha-oxidase in wheat bran culture of a strain of Trichoderma viride (1979), Agric. Biol. Chem., 43, 2531-2535.
[Kusakabe 1979b] Kusakabe, H.; Kodama, K.; Machida, H.; Midorikawa, Y.; Kuninaka, A.; Misono, H.; Soda, K. Occurence of a novel enzyme, L-lysine oxidase with antitumor activity in culture of Trichoderma viride (1979), Agric. Biol. Chem., 43, 337-343.
[Hu 1994] Hu, H.M.; Cheng, S.W.; Huang, M.C.; Tang, S.J.; Chang, M.C.; Tsai, Y.C. Purification and characterization of L-lysine oxidase from Trichoderma pseudokonigii and its effect on growth of mouse erythroleukemia cells (1994), Zhongguo Nongye Huaxue Huizhi, 32, 361-371.
[Treshalina 2000] Treshalina, H.M.; Lukasheva, E.V.; Sedakova, L.A.; Firsova, G.A.; Guerassimova, G.K.; Gogichaeva, N.V.; Berezov, T.T. Anticancer enzyme L-lysine alpha-oxidase: properties and application perspectives (2000), Appl. Biochem. Biotechnol., 88, 267-273.
[Weber 1994] Weber, E.; Tonder, K.; Reinbothe, C.; Unverhau, K.; Weide, H.; Aurich, H. L-Lysine alpha-oxidase from Trichoderma viride i4. Purification and characterization (1994), J. Basic Microbiol., 34, 265-276.
[Smirnova 2000] Smirnova, I.P.; Alekseev, S.B.; Diorditsa, S.V.; Vesa, V.S.; Zaitsev, I.Z. Effect of L-lysine-alpha-oxidase on the development of genital herpes infection in guinea pigs (2000), Bull. Exp. Biol. Med., 128, 1226-1228.
[Endo 2008] Endo, H.; Hayashi, Y.; Kitani, Y.; Ren, H.; Hayashi, T.; Nagashima, Y. Optical enzyme sensor for determining L-lysine content using L-lysine oxidase from the rockfish Sebastes schlegeli (2008), Anal. Bioanal. Chem., 391, 1255-1261.
[Guerrieri 2007] Guerrieri, A.; Cataldi, T.R.; Ciriello, R. The kinetic and analytical behaviours of an L-lysine amperometric biosensor based on lysine oxidase immobilized onto a platinum electrode by co-crosslinking (2007), Sens. Actuators B Chem., B126, 424-430.
[Chen 2010] Chen, W.; Lin, C.; Sheu, S. Investigating antimicrobial activity in Rheinheimera sp. due to hydrogen peroxide generated by L-lysine oxidase activity (2010), Enzyme Microb. Technol., 46, 487-493.
[Arinbasarova 2012a] Arinbasarova, A.; Ashin, V.; Makrushin, K.; Medentsev, A.; Lukasheva, E.; Berezov, T. Isolation and properties of L-lysine-alpha-oxidase from the fungus Trichoderma cf. aureoviride RIFAI VKM F-4268D (2012), Microbiology, 81, 549-554.
[Arinbasarova 2012b] Arinbasarova, A.; Makrushin, K.; Medentsev, A.; Lukasheva, E.; Berezov, T. Production of extracellular hydrogen peroxide and L-lysine-alpha-oxidase in the process of deep culturing of fungus Trichoderma cf. aureoviride rifai BKM F-4268D under salt stress (2012), Microbiology, 81, 684-687.
[Pokrovsky 2013] Pokrovsky, V.S.; Treshalina, H.M.; Lukasheva, E.V.; Sedakova, L.A.; Medentzev, A.G.; Arinbasarova, A.Y.; Berezov, T.T. Enzymatic properties and anticancer activity of L-lysine alpha-oxidase from Trichoderma cf. aureoviride Rifai BKMF-4268D (2013), Anticancer Drugs, 24, 846-851 .
[Krupyanko 2017] Krupyanko, V.; Medentsev, A.; Lukasheva, E.; Arinbasarova, A. Kinetic characteristics of L-lysine alpha-oxidase from Trichoderma cf. aureoviride Rifai VKM F-4268D Substrate specificity and allosteric effects (2017), Biochem. Biophys. Rep., 9, 9-12 .
[Lukasheva 2014] Lukasheva, E.; Ribakova, Y.; Fedorova, T.; Makletsova, M.; Arinbasarova, A.; Medentzev, A.; Berezov, T. The effect of L-Lysine alpha-oxidase from Trichoderma cf. aureoviride Rifai VKM F-4268D on the rat pheochromocytoma PC12 cell line (2014), Biochemistry (Moscow), 8, 130-133 .
[Shneider 2016] Shneider, Y.A.; Smirnova, I.P.; Karimova, E.V. Inhibition of Tobacco ringspot virus by the culture fluid of L-lysine-alpha-oxidase producing strain (2016), Bull. Exp. Biol. Med., 162, 79-81 .
[Amano 2015] Amano, M.; Mizuguchi, H.; Sano, T.; Kondo, H.; Shinyashiki, K.; Inagaki, J.; Tamura, T.; Kawaguchi, T.; Kusakabe, H.; Imada, K.; Inagaki, K. Recombinant expression, molecular characterization and crystal structure of antitumor enzyme, L-lysine alpha-oxidase from Trichoderma viride (2015), J. Biochem., 157, 549-559 .
[Pokrovsky 2021] Pokrovsky, V.S.; Lukashev, A.N.; Babayeva, G.; Karshieva, S.S.; Arinbasarova, A.Y.; Medentzev, A.G.; Komarova, M.V.; Lukasheva, E.V. Plasma pharmacokinetics and tissue distribution of L-lysine alpha-oxidase from Trichoderma cf. aureoviride RIFAI VKM F- 4268D in mice (2021), Amino Acids, 53, 111-118 .
[Guerrieri 2020] Guerrieri, A.; Ciriello, R.; Bianco, G.; De Gennaro, F.; Frascaro, S. Allosteric enzyme-based biosensors-kinetic behaviours of immobilised L-lysine-alpha-oxidase from Trichoderma viride pH influence and allosteric properties (2020), Biosensors, 10, 145 .
[Senyagin 2020] Senyagin, A.N.; Larichev, A.F.; Smirnova, I.P.; Podoprigora, I.V. A novel express method to determine activity of antitumor enzyme L-lysine-alpha-oxidase of Trichoderma harzianum Rifai F-180 (2020), Bull. Exp. Biol. Med., 169, 119-121 .
[Trisrivirat 2020] Trisrivirat, D.; Lawan, N.; Chenprakhon, P.; Matsui, D.; Asano, Y.; Chaiyen, P. Mechanistic insights into the dual activities of the single active site of L-lysine oxidase/monooxygenase from Pseudomonas sp. AIU 813 (2020), J. Biol. Chem., 295, 11246-11261 .
[Kitagawa 2021] Kitagawa, M.; Ito, N.; Matsumoto, Y.; Saito, M.; Tamura, T.; Kusakabe, H.; Inagaki, K.; Imada, K. Structural basis of enzyme activity regulation by the propeptide of l-lysine alpha-oxidase precursor from Trichoderma viride (2021), J. Struct. Biol., 5, 100044 .
[Lukasheva 2020] Lukasheva, E.V.; Makletsova, M.G.; Lukashev, A.N.; Babayeva, G.; Arinbasarova, A.Y.; Medentsev, A.G. Fungal enzyme L-lysine alpha-oxidase affects the amino acid metabolism in the brain and decreases the polyamine level (2020), Pharmaceuticals, 13, 398 .
[Kondo 2020] Kondo, H.; Kitagawa, M.; Matsumoto, Y.; Saito, M.; Amano, M.; Sugiyama, S.; Tamura, T.; Kusakabe, H.; Inagaki, K.; Imada, K. Structural basis of strict substrate recognition of l-lysine alpha-oxidase from Trichoderma viride (2020), Protein Sci., 29, 2213-2225 .